Pathway figure: Schematic showing the activation of the Ras to ERK pathway by growth factor binding to a receptor tyrosine kinase
Paper: Extracellular Regulated Kinases: Signaling from Ras to ERK Substrates to Control Biological Outcomes. Scott T. Eblen. Adv Cancer Res. 2018;138:99-142. PMC6007982, F1

Caption: Schematic showing the activation of the Ras to ERK pathway by growth factor binding to a receptor tyrosine kinase. Ligand binding induces receptor dimerization and autophosphorylation. The Grb2 adapter protein binds to activated receptors and increases association of the guanine nucleotide exchange factor Sos to Ras, resulting in Ras loading of GTP and activation. Ras enhances membrane recruitment and activation of the Raf protein kinases, which activate MEKs, leading to ERK activation. Once activated, ERKs phosphorylate cytoplasmic substrates and translocate to the nucleus to phosphorylate nuclear targets.
